COMM domain containing 8
KEGG ortholog K22564
Symbol: COMMD8

## Genes in model organisms
Homo sapiens (human): COMMD8
Mus musculus (house mouse): Commd8
Drosophila melanogaster (fruit fly): CG46302
Rattus norvegicus (rat): Commd8
